RGS14: innate immunity interactions
Curated in InnateDB. Organism: Homo sapiens.

APP interacts with RGS14 (physical association). protein array, PMID 21832049
Complex of 3 interactors (physical association). bioluminescence resonance energy transfer, epithelial cell, embryonic kidney cell line, PMID 23250758
EGR1 interacts with RGS14 (physical association; RGS14 dna). chromatin immunoprecipitation assay, prostate cancer cell line, PMID 19032775
RGS14 interacts with HRAS (physical association). bioluminescence resonance energy transfer, epithelial cell, embryonic kidney cell line, PMID 23250758